Organism: Chlamydia felis (strain Fe/C-56) (Chlamydophila felis)

Member: Lipoprotein signal peptidase, gene lspA (CF0797), UniProt Q253G9, EC 3.4.23.36
  Release of signal peptides from bacterial membrane prolipoproteins. Hydrolyzes -Xaa-Yaa-Zaa-|-(S,diacylglyceryl)Cys-, in which Xaa is hydrophobic (preferably Leu), and Yaa (Ala or Ser) and Zaa (Gly or Ala) have small, neutral side chains.
  Location: Cell inner membrane; Multi-pass membrane protein
  Evidence for the pathway: by sequence model

Pathway: lipoprotein biosynthesis (signal peptide cleavage) (protein modification) in Chlamydia felis (strain Fe/C-56) (Chlamydophila felis).
